Vildagliptin
organism not stated, Comparative Toxicogenomics Database, MeSH D000077597

Vildagliptin results in decreased activity of protein:
- DPP4 (PMID 17986525)
